Organism: Citrifermentans bemidjiense (strain ATCC BAA-1014 / DSM 16622 / JCM 12645 / Bem) (Geobacter bemidjiensis)

Sub-pathway: 7,8-dihydroneopterin triphosphate from GTP
Step 1 of 1: GTP cyclohydrolase FolE2, gene folE2 (Gbem_3692), UniProt B5EDQ6, EC 3.5.4.16
  GTP + H2O = 7,8-dihydroneopterin 3'-triphosphate + formate + H(+) [RHEA:17473]
  Function: Converts GTP to 7,8-dihydroneopterin triphosphate.
  Evidence for the pathway: by sequence model

Pathway: 7,8-dihydroneopterin triphosphate biosynthesis (cofactor biosynthesis) in Citrifermentans bemidjiense (strain ATCC BAA-1014 / DSM 16622 / JCM 12645 / Bem) (Geobacter bemidjiensis).
